# EYA2
Organism: Homo sapiens
Identifier: O00167
Protein name: Protein phosphatase EYA2

Regulation collected from pathway and interaction resources:
- Signalling regulators without a cited paper, each activates EYA2: NEK4 [Wang]
- AR (Androgen receptor) induces transcription of EYA2 [DoRothEA-A, DoRothEA-reviews, HTRIdb, JASPAR, ReMap, DoRothEA confidence A; PMID 17721441, 20610535]
- E2F1 (Transcription factor E2F1) induces transcription of EYA2 [DoRothEA-A, HTRI, HTRIdb, PAZAR, DoRothEA confidence A; PMID 12629508]
- FOXA1 (Hepatocyte nuclear factor 3-alpha) regulates transcription of EYA2 [HOCOMOCO, JASPAR, PAZAR, ReMap, DoRothEA confidence B; PMID 21572391]
- FOXP3 (Forkhead box protein P3) regulates transcription of EYA2 [HTRIdb; PMID 20554955]
- hsa-miR-30a-5p targets the mRNA of EYA2 [miRTarBase; PMID 24508260, 26837415]
- Small molecules without a cited paper, each acts on EYA2: 5291 [CancerDrugsDB]
- Binding partners, no direction known: BAG3 [HuRI, IntAct; PMID 32296183]; DMRTB1 [HPRD, SPIKE; PMID 16189514, 16713569]; GNAI2 [HPRD, Lit-BM-17, SPIKE; PMID 10906137, 16189514]; GNAZ [HPRD, Lit-BM-17, SPIKE; PMID 10906137, 16189514]; RBPMS [HPRD, SPIKE; PMID 16189514, 16713569]; SIX1 [DIP, HINT, HPRD, HuRI, IntAct, SPIKE; PMID 23435380, 10906137, 19497856, 20211142, 21516116, 16189514]

Intercellular roles and location: intracellular